Drug: Meprylcaine hydrochloride (JAN)
KEGG drug D01417
Also called: Oracaine (TN)

[Properties]
Formula: C14H21NO2. HCl
Exact mass: 271.1339
Mol weight: 271.783

[Efficacy]
Anesthetic (local)

[Classification]
Risk category of Japanese OTC drugs > Second-class OTC drugs > Inorganic and organic chemicals > Meprylcaine hydrochloride

[Cross-references]
CAS: 956-03-6
PubChem: 7848480
ChEBI: 31820
LigandBox: D01417
NIKKAJI: J300.665D
